2,4,5-Trichlorophenoxyacetic Acid: biotransformation pathway (enviPath, community package)

2,4,5-Trichlorophenoxyacetic acid, more commonly known as 2,4,5-T, is a widely-used herbicide. For example, it is often used as a weed killer for home lawns. It is considered to be less readily biodegradable than the analogous herbicide 2,4-D. The greater resistance to microbial metabolism likely stems from the additional chlorine substituent on the aromatic ring. However, bacteria have been identified that are capable of metabolizing 2,4,5-T ([http://www.ncbi.nlm.nih.gov/pubmed/7538273|Daubaras et al., 1995]).

Transformation steps:
1. 2,4,5-Trichlorophenoxyacetic acid (C1=C(C(=CC(=C1Cl)Cl)OCC(=O)[O-])Cl) => 2,4,5-Trichlorophenol (C1=C(C(=CC(=C1Cl)Cl)O)Cl)
2. 2,4,5-Trichlorophenol (C1=C(C(=CC(=C1Cl)Cl)O)Cl) => 2,5-Dichlorohydroquinone (C1=C(C(=CC(=C1Cl)O)Cl)O)
3. 2,5-Dichlorohydroquinone (C1=C(C(=CC(=C1Cl)O)Cl)O) => 5-Chloro-1,2,4-trihydroxybenzene (C1=C(C(=CC(=C1Cl)O)O)O)
4. 5-Chloro-1,2,4-trihydroxybenzene (C1=C(C(=CC(=C1Cl)O)O)O) => 2-Hydroxy-1,4-benzoquinone (C1=CC(=O)C(=CC1=O)O)
5. 2-Hydroxy-1,4-benzoquinone (C1=CC(=O)C(=CC1=O)O) => 1,2,4-Benzenetriol (C1=C(C=C(C(=C1)O)O)O)
6. 1,2,4-Benzenetriol (C1=C(C=C(C(=C1)O)O)O) => Maleylacetate (C(=C/C(=O)[O-])/C(=O)CC(=O)[O-])
7. Maleylacetate (C(=C/C(=O)[O-])/C(=O)CC(=O)[O-]) => 3-Oxoadipate (C(CC(=O)[O-])C(=O)CC(=O)[O-])